Transport, Outer Membrane Porin in Shigella flexneri 2002017 (part 2 of 2)
Subsystem of iSFxv_1172, a genome-scale metabolic model of Shigella flexneri 2002017. It holds 271 reactions and 6 genes.

- D-Glucuronate [extracellular space] <-> D-Glucuronate [periplasm]. D-glucuronat transport via diffusion (extracellular to periplasm), encoded by phoE or ompF or ompN or ompC.
- (R)-Glycerate [extracellular space] <-> (R)-Glycerate [periplasm]. D-glycerate transport via diffusion (extracellular to periplasm), encoded by phoE or ompF or ompN or ompC.
- GMP [extracellular space] <-> GMP [periplasm]. GMP transport via diffusion (extracellular to periplasm), encoded by ompN or ompC or phoE or ompF.
- Glycolate [extracellular space] <-> Glycolate [periplasm]. Glycolate transport via diffusion (extracellular to periplasm), encoded by phoE or ompF or ompN or ompC.
- Glycerol [extracellular space] <-> Glycerol [periplasm]. Glycerol transport via diffusion (extracellular to periplasm), encoded by phoE or ompF or ompN or ompC.
- 3-hydroxycinnamic acid [extracellular space] <-> 3-hydroxycinnamic acid [periplasm]. 3-hydroxycinnamic acid transport via diffusion (extracellular to periplasm), encoded by phoE or ompF or ompN or ompC.
- Glycine [extracellular space] <-> Glycine [periplasm]. Glycine transport via diffusion (extracellular to periplasm), encoded by phoE or ompF or ompN or ompC.
- Mercury charged 2 [extracellular space] <-> Mercury charged 2 [periplasm]. Mercury (Hg+2) transport via diffusion (extracellular to periplasm), encoded by phoE or ompF or ompN or ompC.
- L-Idonate [extracellular space] <-> L-Idonate [periplasm]. L-idonate transport via diffusion (extracellular to periplasm), encoded by phoE or ompF or ompN or ompC.
- L-Histidine [extracellular space] <-> L-Histidine [periplasm]. L-histidine transport via diffusion (extracellular to periplasm), encoded by phoE or ompF or ompN or ompC.
- L-Isoleucine [extracellular space] <-> L-Isoleucine [periplasm]. L-isoleucine transport via diffusion (extracellular to periplasm), encoded by phoE or ompF or ompN or ompC.
- IMP [extracellular space] <-> IMP [periplasm]. IMP transport via diffusion (extracellular to periplasm), encoded by phoE or ompF or ompN or ompC.
- Indole [extracellular space] <-> Indole [periplasm]. Indole transport via diffusion (extracellular to periplasm), encoded by phoE or ompF or ompN or ompC.
- L-Homoserine [extracellular space] <-> L-Homoserine [periplasm]. L-homoserine transport via diffusion (extracellular to periplasm), encoded by phoE or ompF or ompN or ompC.
- 3-(3-hydroxy-phenyl)propionate [extracellular space] <-> 3-(3-hydroxy-phenyl)propionate [periplasm]. 3-(3-hydroxyphenyl)propionate transport via diffusion (extracellular to periplasm), encoded by ompF or ompN or ompC or phoE.
- Myo-Inositol [extracellular space] <-> Myo-Inositol [periplasm]. Inositol transport via diffusion (extracellular to periplasm), encoded by phoE or ompF or ompN or ompC.
- Hexanoate (n-C6:0) [extracellular space] <-> Hexanoate (n-C6:0) [periplasm]. Hexanoate transport via diffusion (extracellular to periplasm), encoded by ompC or phoE or ompF or ompN.
- Hypoxanthine [extracellular space] <-> Hypoxanthine [periplasm]. Hypoxanthine transport via diffusion (extracellular to periplasm), encoded by phoE or ompF or ompN or ompC.
- H+ [extracellular space] <-> H+ [periplasm]. Proton transport via diffusion (extracellular to periplasm), encoded by ompF or ompN or ompC or phoE.
- Isethionic acid [extracellular space] <-> Isethionic acid [periplasm]. Isethionate transport via diffusion (extracellular to periplasm), encoded by phoE or ompF or ompN or ompC.
- L-alanine-D-glutamate [extracellular space] <-> L-alanine-D-glutamate [periplasm]. L-alanyl-D-glutamate transport via diffusion (extracellular to periplasm), encoded by ompC or ompN or phoE or ompF.
- L-alanine-L-glutamate [extracellular space] <-> L-alanine-L-glutamate [periplasm]. L-alanyl-L-glutamate transport via diffusion (extracellular to periplasm), encoded by ompC or ompN or phoE or ompF.
- Lactose [extracellular space] <-> Lactose [periplasm]. Lactose transport via diffusion (extracellular to periplasm), encoded by phoE or ompF or ompN or ompC.
- Potassium [extracellular space] <-> Potassium [periplasm]. Potassium transport via diffusion (extracellular to periplasm), encoded by phoE or ompF or ompN or ompC.
- L-Leucine [extracellular space] <-> L-Leucine [periplasm]. L-leucine transport via diffusion (extracellular to periplasm), encoded by phoE or ompF or ompN or ompC.
- L-Lactate [extracellular space] <-> L-Lactate [periplasm]. L-lactate transport via diffusion (extracellular to periplasm), encoded by ompF or ompN or ompC or phoE.
- Lipoate [extracellular space] <-> Lipoate [periplasm]. Lipoate transport via diffusion (extracellular to periplasm), encoded by ompN or ompC or ompF or phoE.
- Guanosine [extracellular space] <-> Guanosine [periplasm]. Guanosine transport via diffusion (extracellular to periplasm), encoded by phoE or ompF or ompN or ompC.
- L-Lysine [extracellular space] <-> L-Lysine [periplasm]. L-lysine transport via diffusion (extracellular to periplasm), encoded by phoE or ompF or ompN or ompC.
- L-Malate [extracellular space] <-> L-Malate [periplasm]. Malate transport via diffusion (extracellular to periplasm), encoded by phoE or ompF or ompN or ompC.
- L-Lyxose [extracellular space] <-> L-Lyxose [periplasm]. L-Lyxose transport via diffusion (extracellular to periplasm), encoded by phoE or ompF or ompN or ompC.
- Oxidized glutathione [extracellular space] <-> Oxidized glutathione [periplasm]. Glutathione (ox) transport via diffusion (extracellular to periplasm), encoded by phoE or ompF or ompN or ompC.
- D-Malate [extracellular space] <-> D-Malate [periplasm]. D-Malate transport via diffusion (extracellular to periplasm), encoded by ompC or ompN or phoE or ompF.
- D-Mannose 6-phosphate [extracellular space] <-> D-Mannose 6-phosphate [periplasm]. Mannose 6-phosphate transport via diffusion (extracellular to periplasm), encoded by phoE or ompF or ompN or ompC.
- 2(alpha-D-Mannosyl)-D-glycerate [extracellular space] <-> 2(alpha-D-Mannosyl)-D-glycerate [periplasm]. 2-O-alpha-mannosyl-D-glycerate transport via diffusion (extracellular to periplasm), encoded by phoE or ompF or ompN or ompC.
- D-Mannose [extracellular space] <-> D-Mannose [periplasm]. D-mannose transport via diffusion (extracellular to periplasm), encoded by phoE or ompF or ompN or ompC.
- Minocycline [extracellular space] <-> Minocycline [periplasm]. Minocycline transport via diffusion (extracellular to periplasm), encoded by ompN or ompC or ompF or phoE.
- Melibiose [extracellular space] <-> Melibiose [periplasm]. Melibiose transport via diffusion (extracellular to periplasm), encoded by phoE or ompF or ompN or ompC.
- Methanol [extracellular space] <-> Methanol [periplasm]. Methanol transport via diffusion (extracellular to periplasm), encoded by ompN or ompF or ompC or phoE.
- D-Methionine [extracellular space] <-> D-Methionine [periplasm]. D-methionine transport via diffusion (extracellular to periplasm), encoded by phoE or ompF or ompN or ompC.
- Reduced glutathione [extracellular space] <-> Reduced glutathione [periplasm]. Glutathione transport via diffusion (extracellular to periplasm), encoded by phoE or ompF or ompN or ompC.
- L-Methionine Sulfoxide [extracellular space] <-> L-Methionine Sulfoxide [periplasm]. L-methionine S-oxide diffusion (extracellular), encoded by phoE or ompF or ompN or ompC.
- L-methionine-R-sulfoxide [extracellular space] <-> L-methionine-R-sulfoxide [periplasm]. L-methionine R-oxide diffusion (extracellular), encoded by phoE or ompF or ompN or ompC.
- L-Methionine [extracellular space] <-> L-Methionine [periplasm]. L-methionine transport via diffusion (extracellular to periplasm), encoded by phoE or ompF or ompN or ompC.
- Magnesium [extracellular space] <-> Magnesium [periplasm]. Magnesium (Mg+2) transport via diffusion (extracellular to periplasm), encoded by phoE or ompF or ompN or ompC.
- S-Methyl-L-methionine [extracellular space] <-> S-Methyl-L-methionine [periplasm]. S-methyl-L-methionine transport via diffusion (extracellular to periplasm), encoded by phoE or ompF or ompN or ompC.
- D-Mannitol [extracellular space] <-> D-Mannitol [periplasm]. Mannitol transport via diffusion (extracellular to periplasm), encoded by phoE or ompF or ompN or ompC.
- Nitrous oxide [extracellular space] <-> Nitrous oxide [periplasm]. Nitrious oxide transport via diffusion (extracellular to periplasm), encoded by phoE or ompF or ompN or ompC.
- Nicotinate [extracellular space] <-> Nicotinate [periplasm]. Nicotinic acid transport via diffusion (extracellular to periplasm), encoded by phoE or ompF or ompN or ompC.
- Manganese [extracellular space] <-> Manganese [periplasm]. Manganese (Mn+2) transport via diffusion (extracellular to periplasm), encoded by phoE or ompF or ompN or ompC.
- Molybdate [extracellular space] <-> Molybdate [periplasm]. Molybdate transport via diffusion (extracellular to periplasm), encoded by phoE or ompF or ompN or ompC.
- GTP [extracellular space] <-> GTP [periplasm]. GTP transport via diffusion (extracellular to periplasm), encoded by phoE or ompF or ompN or ompC.
- Methanesulfonate [extracellular space] <-> Methanesulfonate [periplasm]. Methanesulfonate transport via diffusion (extracellular to periplasm), encoded by phoE or ompF or ompN or ompC.
- NMN [extracellular space] <-> NMN [periplasm]. NMN transport via diffusion (extracellular to periplasm), encoded by phoE or ompF or ompN or ompC.
- Sodium [extracellular space] <-> Sodium [periplasm]. Sodium transport via diffusion (extracellular to periplasm), encoded by phoE or ompF or ompN or ompC.
- Nitrite [extracellular space] <-> Nitrite [periplasm]. Nitrite transport via diffusion (extracellular to periplasm), encoded by phoE or ompF or ompN or ompC.
- Ammonium [extracellular space] <-> Ammonium [periplasm]. Ammonia transport via diffusion (extracellular to periplasm), encoded by phoE or ompF or ompN or ompC.
- Nitrate [extracellular space] <-> Nitrate [periplasm]. Nitrate transport via diffusion (extracellular to periplasm), encoded by ompN or phoE or ompF or ompC.
- Nitric oxide [extracellular space] <-> Nitric oxide [periplasm]. Nitric oxide transport via diffusion (extracellular to periplasm), encoded by phoE or ompF or ompN or ompC.
- Nickel [extracellular space] <-> Nickel [periplasm]. Nickel transport via diffusion (extracellular to periplasm), encoded by phoE or ompF or ompN or ompC.
- Hydrogen peroxide [extracellular space] <-> Hydrogen peroxide [periplasm]. Hydrogen peroxide transport via diffusion (external), encoded by phoE or ompF or ompN or ompC.
- H2O [extracellular space] <-> H2O [periplasm]. H2O transport via diffusion (extracellular to periplasm), encoded by ompA or ompL or ompC or phoE or ompN or ompF (can also be spontaneous).
- Superoxide anion [extracellular space] <-> Superoxide anion [periplasm]. Superoxide anion transport via diffusion (extracellular to periplasm), encoded by ompN or ompC or phoE or ompF.
- O2 [extracellular space] <-> O2 [periplasm]. Oxygen transport via diffusion (extracellular to periplasm), encoded by phoE or ompF or ompN or ompC.
- Octanoate (n-C8:0) [extracellular space] <-> Octanoate (n-C8:0) [periplasm]. Octanoate transport via diffusion (extracellular to periplasm), encoded by phoE or ompF or ompN or ompC.
- Hydrogen sulfide [extracellular space] <-> Hydrogen sulfide [periplasm]. H2s transport via diffusion (extracellular to periplasm), encoded by phoE or ompF or ompN or ompC.
- Hydrogen [extracellular space] <-> Hydrogen [periplasm]. Hydrogen transport via diffusion (extracellular to periplasm), encoded by phoE or ompF or ompN or ompC.
- Phenylacetaldehyde [extracellular space] <-> Phenylacetaldehyde [periplasm]. Phenethylacetaldehyde transport via diffusion (extracellular to periplasm), encoded by phoE or ompF or ompN or ompC.
- Ornithine [extracellular space] <-> Ornithine [periplasm]. Ornithine transport via diffusion (extracellular to periplasm), encoded by phoE or ompF or ompN or ompC.
- Orotate [extracellular space] <-> Orotate [periplasm]. Orotate transport via diffusion (extracellular to periplasm), encoded by ompC or ompN or ompF or phoE.
- Phenethylamine [extracellular space] <-> Phenethylamine [periplasm]. Phenethylamine transport via diffusion (extracellular to periplasm), encoded by phoE or ompF or ompN or ompC.
- L-Phenylalanine [extracellular space] <-> L-Phenylalanine [periplasm]. L-phenylalanine transport via diffusion (extracellular to periplasm), encoded by phoE or ompF or ompN or ompC.
- L-Prolinylglycine [extracellular space] <-> L-Prolinylglycine [periplasm]. L-Prolinylglycine transport via diffusion (extracellular to periplasm), encoded by phoE or ompF or ompN or ompC.
- L-Proline [extracellular space] <-> L-Proline [periplasm]. L-proline transport via diffusion (extracellular to periplasm), encoded by ompN or ompC or phoE or ompF.
- Psicoselysine [extracellular space] <-> Psicoselysine [periplasm]. Psicoselysine transporter via diffusion (extracellular), encoded by ompC or ompN or phoE or ompF.
- Phosphate [extracellular space] <-> Phosphate [periplasm]. Phosphate transport via diffusion (extracellular to periplasm), encoded by phoE or ompF or ompN or ompC.
- O-Phospho-L-serine [extracellular space] <-> O-Phospho-L-serine [periplasm]. Phospho-L-serine transport via diffusion (extracellular to periplasm), encoded by phoE or ompF or ompN or ompC.
- Pyruvate [extracellular space] <-> Pyruvate [periplasm]. Pyruvate transport via diffusion (extracellular to periplasm), encoded by phoE or ompF or ompN or ompC.
- Quinate [extracellular space] <-> Quinate [periplasm]. Quinate transport via diffusion (extracellular to periplasm), encoded by ompC or ompN or phoE or ompF.
- Putrescine [extracellular space] <-> Putrescine [periplasm]. Putrescine transport via diffusion (extracellular to periplasm), encoded by phoE or ompF or ompN or ompC.
- Alpha-D-Ribose 5-phosphate [extracellular space] <-> Alpha-D-Ribose 5-phosphate [periplasm]. Ribose 5-phosphate transport via diffusion (extracellular to periplasm), encoded by phoE or ompF or ompN or ompC.
- Pyridoxamine [extracellular space] <-> Pyridoxamine [periplasm]. Pyridoxamine transport via diffusion (extracellular), encoded by ompC or ompF or ompN or phoE.
- Pyridoxine [extracellular space] <-> Pyridoxine [periplasm]. Pyridoxine transport via diffusion (extracellular), encoded by ompC or ompF or ompN or phoE.
- D-Ribose [extracellular space] <-> D-Ribose [periplasm]. Ribose transport via diffusion (extracellular to periplasm), encoded by phoE or ompF or ompN or ompC.
- Pyridoxal [extracellular space] <-> Pyridoxal [periplasm]. Pyridoxal transport via diffusion (extracellular), encoded by ompC or ompF or ompN or phoE.
- L-Rhamnose [extracellular space] <-> L-Rhamnose [periplasm]. L-rhamnose transport via diffusion (extracellular to periplasm), encoded by ompC or phoE or ompF or ompN.
- Sulfate [extracellular space] <-> Sulfate [periplasm]. Sulfate transport via diffusion (extracellular to periplasm), encoded by phoE or ompF or ompN or ompC.
- D-Sorbitol [extracellular space] <-> D-Sorbitol [periplasm]. D-sorbitol transport via diffusion (extracellular to periplasm), encoded by phoE or ompF or ompN or ompC.
- Spermidine [extracellular space] <-> Spermidine [periplasm]. Spermidine transport via diffusion (extracellular to periplasm), encoded by phoE or ompF or ompN or ompC.
- Selenate [extracellular space] <-> Selenate [periplasm]. Selenate transport via diffusion (extracellular to periplasm), encoded by ompN or ompF or ompC or phoE.
- Succinate [extracellular space] <-> Succinate [periplasm]. Succinate transport via diffusion (extracellular to periplasm), encoded by phoE or ompF or ompN or ompC.
- L-Serine [extracellular space] <-> L-Serine [periplasm]. L-serine transport via diffusion (extracellular to periplasm), encoded by phoE or ompF or ompN or ompC.
- Sucrose [extracellular space] <-> Sucrose [periplasm]. Sucrose transport transport via diffusion (extracellular to periplasm), encoded by phoE or ompF or ompN or ompC.
- Sulfoacetate [extracellular space] <-> Sulfoacetate [periplasm]. Sulfoaceate transport via diffusion (extracellular to periplasm), encoded by ompN or ompC or phoE or ompF.
- D-tartrate [extracellular space] <-> D-tartrate [periplasm]. D-tartrate transport via diffusion (extracellular to periplasm), encoded by ompN or ompC or phoE or ompF.
- L-tartrate [extracellular space] <-> L-tartrate [periplasm]. Tartrate transport via diffusion (extracellular to periplasm), encoded by phoE or ompF or ompN or ompC.
- Shikimate [extracellular space] <-> Shikimate [periplasm]. Shikimate transport via diffusion (extracellular to periplasm), encoded by phoE or ompF or ompN or ompC.
- Selenite [extracellular space] <-> Selenite [periplasm]. Selenite transport via diffusion (extracellular to periplasm), encoded by ompN or ompF or ompC or phoE.
- Sulfur dioxide [extracellular space] <-> Sulfur dioxide [periplasm]. SO2 transport via diffusion (extracellular to periplasm), encoded by phoE or ompF or ompN or ompC.
- Sulfite [extracellular space] <-> Sulfite [periplasm]. Sulfite transport via diffusion (extracellular to periplasm), encoded by phoE or ompF or ompN or ompC.
- Taurine [extracellular space] <-> Taurine [periplasm]. Taurine transport via diffusion (extracellular to periplasm), encoded by phoE or ompF or ompN or ompC.
- Thymidine [extracellular space] <-> Thymidine [periplasm]. Thymidine transport via diffusion (extracellular to periplasm), encoded by phoE or ompF or ompN or ompC.
- Thiocyanate [extracellular space] <-> Thiocyanate [periplasm]. Thiocyanate transport via diffusion (extracellular to periplasm), encoded by phoE or ompF or ompN or ompC.
- Thiamin [extracellular space] <-> Thiamin [periplasm]. Thiamine transport via diffusion (extracellular to periplasm), encoded by phoE or ompF or ompN or ompC.
- L-Threonine O-3-phosphate [extracellular space] <-> L-Threonine O-3-phosphate [periplasm]. Phospho-L-threonine transport via diffusion (extracellular to periplasm), encoded by phoE or ompF or ompN or ompC.
- Tetracycline [extracellular space] <-> Tetracycline [periplasm]. Tetracycline transport via diffusion (extracellular to periplasm), encoded by ompN or ompC or ompF or phoE.
- L-Threonine [extracellular space] <-> L-Threonine [periplasm]. L-threonine transport via diffusion (extracellular to periplasm), encoded by phoE or ompF or ompN or ompC.
- Tungstate [extracellular space] <-> Tungstate [periplasm]. Tungstate transport via diffusion (extracellular to periplasm), encoded by ompC or ompN or phoE or ompF.
- Thymine [extracellular space] <-> Thymine [periplasm]. Thymine transport via diffusion (extracellular to periplasm), encoded by ompF or ompN or ompC or phoE.
- Tyramine [extracellular space] <-> Tyramine [periplasm]. Tyramine transport via diffusion (extracellular to periplasm), encoded by phoE or ompF or ompN or ompC.
- Phosphotyrosine [extracellular space] <-> Phosphotyrosine [periplasm]. Phopho-L-tyrosine transport via diffusion (extracellular to periplasm), encoded by ompC or phoE or ompF or ompN.
- Trimethylamine N-oxide [extracellular space] <-> Trimethylamine N-oxide [periplasm]. Trimethylamine N-oxide transport via diffusion (extracellular to periplasm), encoded by phoE or ompF or ompN or ompC.
- Trimethylamine [extracellular space] <-> Trimethylamine [periplasm]. Trimethylamine transport via diffusion (extracellular to periplasm), encoded by phoE or ompF or ompN or ompC.
- L-Tyrosine [extracellular space] <-> L-Tyrosine [periplasm]. L-tyrosine transport via diffusion (extracellular to periplasm), encoded by phoE or ompF or ompN or ompC.
- (R)-Pantothenate [extracellular space] <-> (R)-Pantothenate [periplasm]. Pantothenate transport via diffusion (extracellular to periplasm), encoded by phoE or ompF or ompN or ompC.
- UDP-N-acetyl-D-glucosamine [extracellular space] <-> UDP-N-acetyl-D-glucosamine [periplasm]. UDP-N-acetyl-D-glucosamine transport via diffusion (extracellular to periplasm), encoded by phoE or ompF or ompN or ompC.
- Trehalose [extracellular space] <-> Trehalose [periplasm]. Trehalose transport via diffusion (extracellular to periplasm), encoded by phoE or ompF or ompN or ompC.
- L-Tryptophan [extracellular space] <-> L-Tryptophan [periplasm]. L-tryptophan transport via diffusion (extracellular to periplasm), encoded by phoE or ompF or ompN or ompC.
- UDP-N-acetyl-D-galactosamine [extracellular space] <-> UDP-N-acetyl-D-galactosamine [periplasm]. UDP-N-acetyl-D-galactosamine transport via diffusion (extracellular to periplasm), encoded by phoE or ompF or ompN or ompC.
- UDPgalactose [extracellular space] <-> UDPgalactose [periplasm]. UDPgalactose transport via diffusion (extracellular to periplasm), encoded by phoE or ompF or ompN or ompC.
- Thiosulfate [extracellular space] <-> Thiosulfate [periplasm]. Thiosulfate transport via diffusion (extracellular to periplasm), encoded by phoE or ompF or ompN or ompC.
- UDP-D-glucuronate [extracellular space] <-> UDP-D-glucuronate [periplasm]. UDP-D-glucuronate transport via diffusion (extracellular to periplasm), encoded by phoE or ompF or ompN or ompC.
- UDPglucose [extracellular space] <-> UDPglucose [periplasm]. UDPglucose transport via diffusion (extracellular to periplasm), encoded by phoE or ompF or ompN or ompC.
- Uracil [extracellular space] <-> Uracil [periplasm]. Uracil transport via diffusion (extracellular to periplasm), encoded by phoE or ompF or ompN or ompC.
- Urea [extracellular space] <-> Urea [periplasm]. Urea transport via diffusion (extracellular to periplasm), encoded by phoE or ompF or ompN or ompC.
- UMP [extracellular space] <-> UMP [periplasm]. UMP transport via diffusion (extracellular to periplasm), encoded by ompF or ompN or ompC or phoE.
- L-Valine [extracellular space] <-> L-Valine [periplasm]. L-valine transport via diffusion (extracellular to periplasm), encoded by phoE or ompF or ompN or ompC.
- Propanal [extracellular space] <-> Propanal [periplasm]. Propanal transport via diffusion (extracellular to periplasm), encoded by phoE or ompF or ompN or ompC.
- Xanthine [extracellular space] <-> Xanthine [periplasm]. Xanthine transport via diffusion (extracellular to periplasm), encoded by phoE or ompF or ompN or ompC.
- Xanthosine 5'-phosphate [extracellular space] <-> Xanthosine 5'-phosphate [periplasm]. XMP transport via diffusion (extracellular to periplasm), encoded by phoE or ompF or ompN or ompC.
- Propionate (n-C3:0) [extracellular space] <-> Propionate (n-C3:0) [periplasm]. Propionate transport via diffusion, encoded by ompN or ompF or ompC or phoE.
- Xanthosine [extracellular space] <-> Xanthosine [periplasm]. Xanthosine transport via diffusion (extracellular to periplasm), encoded by phoE or ompF or ompN or ompC.
- L-Xylulose [extracellular space] <-> L-Xylulose [periplasm]. L-xylulose transport via diffusion (extracellular to periplasm), encoded by phoE or ompF or ompN or ompC.
- D-Xylose [extracellular space] <-> D-Xylose [periplasm]. D-xylose transport via diffusion (extracellular to periplasm), encoded by phoE or ompF or ompN or ompC.
- Zinc [extracellular space] <-> Zinc [periplasm]. Zinc (Zn+2) transport via diffusion (extracellular to periplasm), encoded by phoE or ompF or ompN or ompC.
- Phenylpropanoate [extracellular space] <-> Phenylpropanoate [periplasm]. 3-phenylpropionate transport via diffusion (extracellular to periplasm), encoded by phoE or ompF or ompN or ompC.
- Phosphonate [extracellular space] <-> Phosphonate [periplasm]. Phosphonate transport via diffusion (extracellular to periplasm), encoded by phoE or ompF or ompN or ompC.
- D Arabinose [extracellular space] <-> D Arabinose [periplasm]. D-arabinose transport via diffusion (extracellular to periplasm), encoded by phoE or ompF or ompN or ompC.